Pathway figure: Diagram showing the main paracrine and dichotomic autocrine functions of the IL-6/JAK/STAT3 pathway in the pathophysiology of skeletal muscle
Paper: The JAK/STAT Pathway in Skeletal Muscle Pathophysiology. Viviana Moresi, et al. Front Physiol. 2019;10:500. PMC6502894, Figure 1
Candidate Homo sapiens genes, from OCR of the figure and alias matching: DMD, STAT3, FAP

Caption: Diagram showing the main paracrine and dichotomic autocrine functions of the IL-6/JAK/STAT3 pathway in the pathophysiology of skeletal muscle. Skeletal muscle physiological contraction induces IL-6 release (black arrows), with paracrine effects on other organ metabolism. Upon injury or in DMD, IL-6 is released (orange arrows) following the inflammatory response and IL-6/JAK/STAT pathway promotes muscle repair by activating pro-myogenic genes (such as MyoD) that allow MuSC differentiation and fusion into new or existing myofibers. In catabolic conditions, IL-6 levels are elevated (red arrows) and induce muscle size loss, by activation of different pro-atrophic pathways in myofibers. In neurogenic atrophy, FAPs activate the IL-6/JAK/STAT pathway. In response to acute exercise, IL-6 is highly produced (blue arrows) and IL-6/JAK/STAT pathway is activated, inducing pro-proliferation and pro-fusion genes that control contribution of MuSC to myofiber growth. In the box, the IL-6/JAK/STAT3 signaling model is shown. IL-6 binds the IL-6r-Gp130 receptor complex and activates the JAK tyrosine kinases. Once activated, JAK proteins dimerize, phosphorylate, and activate their primary substrates, the STAT proteins. Phosphorylated STAT proteins dimerize and translocate to the nucleus, where they activate different target protein-coding genes.
